Ligand: Dmp1
Organism: Mus musculus
Protein name: Dentin matrix acidic phosphoprotein 1

Receptors in cell-cell communication lists:
1. Itgav+Itgb3: listed by CellChatDB v2, LIANA mouse consensus; DMP1 signalling; ecm-receptor; KEGG: mmu04512
2. Itgb3 (Integrin beta-3): listed by ConnectomeDB2025, OmniPath ligrecextra; inferred from the human pair; PMID 21642437, 32196115
3. Phex (Phosphate-regulating neutral endopeptidase PHEX): listed by CellTalkDB, LIANA mouse consensus; PMID 22339660
4. Cd44 (CD44 antigen): listed by ConnectomeDB2025; inferred from the human pair; PMID 11825898
5. Itgav (Integrin alpha-V): listed by ConnectomeDB2025; inferred from the human pair; PMID 21642437